Left side:
- (9Z)-octadecenoyl-sn-glycero-3-phosphate [oleoyl-sn-glycero-3-phosphate(2−)]: CHEBI:84973; formula C21H39O7P, charge -2; SMILES *OC[C@H](COP(=O)([O-])[O-])O*
- H2O [water]: CHEBI:15377; formula H2O, charge 0; SMILES O
Right side:
- (9Z-octadecenoyl)-glycerol [monooleoylglycerol]: CHEBI:75937; formula C21H40O4, charge 0; SMILES *OCC(CO)O*
- phosphate [hydrogenphosphate]: CHEBI:43474; formula HO4P, charge -2; SMILES O=P([O-])([O-])O
Reaction SMILES (left to right): *OC[C@H](COP(=O)([O-])[O-])O*.[H]O[H]>>*OCC(CO)O*.O=P([O-])([O-])O
Status: approved, chemically balanced.

Enzymes curated in Swiss-Prot (13 proteins, 6 organisms):
- Homo sapiens (Human): PLPP1, Phospholipid phosphatase 1 (O14494; physiological direction left-to-right; experimental; PMID:9305923, PMID:9607309, PMID:9705349); PLPP3, Phospholipid phosphatase 3 (O14495; physiological direction left-to-right; experimental; PMID:9607309, PMID:9705349); PLPP2, Phospholipid phosphatase 2 (O43688; physiological direction left-to-right; experimental; PMID:9607309, PMID:9705349)
- Mus musculus (Mouse): Plpp1, Phospholipid phosphatase 1 (Q61469; physiological direction left-to-right; experimental; PMID:10818444); Plpp3, Phospholipid phosphatase 3 (Q99JY8; physiological direction left-to-right; by similarity); Plpp2, Phospholipid phosphatase 2 (Q9DAX2; physiological direction left-to-right; by similarity)
- Rattus norvegicus (Rat): Plpp1, Phospholipid phosphatase 1 (O08564; physiological direction left-to-right; experimental; PMID:8663293); Plpp3, Phospholipid phosphatase 3 (P97544; physiological direction left-to-right; by similarity); Plpp2, Phospholipid phosphatase 2 (Q8K593; physiological direction left-to-right; by similarity)
- Bos taurus (Bovine): PLPP2, Phospholipid phosphatase 2 (Q2HJ61; physiological direction left-to-right; by similarity); PLPP3, Phospholipid phosphatase 3 (Q3SZE3; physiological direction left-to-right; by similarity)
- Cavia porcellus (Guinea pig): PLPP1, Phospholipid phosphatase 1 (O88956; physiological direction left-to-right; by similarity)
- Sus scrofa (Pig): PLPP1, Phospholipid phosphatase 1 (P60588; physiological direction left-to-right; by similarity)

Literature: PMID:10359651, PMID:9305923, PMID:9607309

These participants make up RHEA:50884: (9Z)-octadecenoyl-sn-glycero-3-phosphate + H2O = (9Z-octadecenoyl)-glycerol + phosphate
Specific form of: a monoacyl-sn-glycero-3-phosphate + H2O = a monoacylglycerol + phosphate (RHEA:46736)
General form of 2 reaction(s):
- 1-(9Z-octadecenoyl)-sn-glycero-3-phosphate + H2O = 1-(9Z-octadecenoyl)-sn-glycerol + phosphate (RHEA:39835)
- 2-(9Z-octadecenoyl)-sn-glycero-3-phosphate + H2O = 2-(9Z-octadecenoyl)-glycerol + phosphate (RHEA:62096)
